Cd/PQ co-exposure triggers parkinsonism-like neurotoxicity through mito-ROS/OPA1/Caspase-3/GSDME pathway
Synergistic Neurotoxicity of environmental Cadmium and Paraquat in Parkinsonism: Unveiling the Mito-ROS/OPA1/Caspase-3/GSDME-driven Apoptosis Axis. Yufei Luo, et al. Int J Biol Sci. 2026;22(6). PMC13050437, F8

Cd/PQ co-exposure triggers parkinsonism-like neurotoxicity through mito-ROS/OPA1/Caspase-3/GSDME pathway. Co-exposure to Cd and PQ increases mito-ROS production, disrupts OPA1 processing, and activates the caspase cascade and GSDME, leading to apoptosis, neuron loss, and motor and cognitive impairments
